a 1,2-diacyl-sn-glycero-3-phosphocholine (cpd39974) in ModelSEED biochemistry

formula C10H18NO8PR2, charge 0; SMILES *C(=O)OC[C@H](COP(=O)([O-])OCC[N+](C)(C)C)OC(*)=O

Synonyms: 1,2-diacyl-sn-glycero-3-phosphocholine betaine; 1,2-diacyl-sn-glycero-3-phosphocholines; 3-sn-phosphatidylcholine; 3-sn-phosphatidylcholines; Diacyl PC; PC; lecithin

ChEBI 57643

Formed in:
- a 2-acyl-sn-glycero-3-phosphocholine + an acyl-CoA <=> CoA + a 1,2-diacyl-sn-glycero-3-phosphocholine (rxn48612)
- a 1-acyl-sn-glycero-3-phosphocholine + an acyl-CoA <=> CoA + a 1,2-diacyl-sn-glycero-3-phosphocholine (rxn48796)
- Choline + a CDP-1,2-diacyl-sn-glycerol <=> CMP + H+ + a 1,2-diacyl-sn-glycero-3-phosphocholine (rxn48918)
- S-Adenosyl-L-methionine + 1,2-diacyl-sn-glycero-3-phospho-N,N-dimethylethanolamine <=> S-Adenosyl-homocysteine + H+ + a 1,2-diacyl-sn-glycero-3-phosphocholine (rxn50095)
- CDPcholine + a 1,2-diacyl-sn-glycerol <=> CMP + H+ + a 1,2-diacyl-sn-glycero-3-phosphocholine (rxn50117)
- 2 a 1-acyl-sn-glycero-3-phosphocholine <=> Glycerophosphocholine + a 1,2-diacyl-sn-glycero-3-phosphocholine (rxn50127)
- a 1,2-diacyl-sn-glycero-3-phosphocholine [inside] <=> a 1,2-diacyl-sn-glycero-3-phosphocholine [outside] (rxn50835)
- H2O [inside] + ATP [inside] + a 1,2-diacyl-sn-glycero-3-phosphocholine [outside] => ADP [inside] + Phosphate [inside] + H+ [inside] + a 1,2-diacyl-sn-glycero-3-phosphocholine [inside] (rxn50838)
- 2 a 2-acyl-sn-glycero-3-phosphocholine <=> Glycerophosphocholine + a 1,2-diacyl-sn-glycero-3-phosphocholine (rxn51537)
- H2O [inside] + ATP [inside] + a 1,2-diacyl-sn-glycero-3-phosphocholine [inside] => ADP [inside] + Phosphate [inside] + H+ [inside] + a 1,2-diacyl-sn-glycero-3-phosphocholine [outside] (rxn56063)
- a 1-acyl-sn-glycero-3-phosphocholine + a 1,2-diacyl-sn-glycero-3-phosphoethanolamine <=> a 1,2-diacyl-sn-glycero-3-phosphocholine + a 1-acyl-sn-glycero-3-phosphoethanolamine (rxn56371)
- a 1-acyl-sn-glycero-3-phosphocholine + a 1,2-diacyl-sn-glycero-3-phosphate <=> 1-Acyl-sn-glycerol 3-phosphate + a 1,2-diacyl-sn-glycero-3-phosphocholine (rxn56372)
- Phosphatidylglycerol + a 1-acyl-sn-glycero-3-phosphocholine <=> a 1,2-diacyl-sn-glycero-3-phosphocholine + 1-acyl-sn-glycero-3-phospho-(1'-sn-glycerol) (rxn56373)
Consumed in:
- H2O + a 1,2-diacyl-sn-glycero-3-phosphocholine <=> H+ + Phosphocholine + a 1,2-diacyl-sn-glycerol (rxn48630)
- H2O + a 1,2-diacyl-sn-glycero-3-phosphocholine <=> H+ + Choline + a 1,2-diacyl-sn-glycero-3-phosphate (rxn48908)
- H2O + a 1,2-diacyl-sn-glycero-3-phosphocholine <=> Carboxylic acid + a 1-acyl-sn-glycero-3-phosphocholine (rxn49012)
- a 1,2-diacyl-sn-glycero-3-phosphocholine + all-trans-retinol--[retinol-binding protein] <=> Retinyl ester + a 2-acyl-sn-glycero-3-phosphocholine + apo--[retinol-binding protein] (rxn49142)
- H2O + a 1,2-diacyl-sn-glycero-3-phosphocholine <=> Carboxylic acid + a 2-acyl-sn-glycero-3-phosphocholine (rxn49217)
- an N-acylsphing-4-enine + a 1,2-diacyl-sn-glycero-3-phosphocholine <=> Sphingomyelin + a 1,2-diacyl-sn-glycerol (rxn49223)
- a 1,2-diacyl-sn-glycero-3-phosphocholine + di-trans,poly-cis-dolichol <=> Acyldolichol + a 1-acyl-sn-glycero-3-phosphocholine (rxn49273)
- Sterols + a 1,2-diacyl-sn-glycero-3-phosphocholine <=> Steryl-Esters + a 1-acyl-sn-glycero-3-phosphocholine (rxn49394)
- a 1,2-diacyl-sn-glycerol + a 1,2-diacyl-sn-glycero-3-phosphocholine <=> a 1-acyl-sn-glycero-3-phosphocholine + a triacyl-sn-glycerol (rxn50101)
- a 2-acylglycerol + a 1,2-diacyl-sn-glycero-3-phosphocholine <=> a 1,2-diacyl-sn-glycerol + a 1-acyl-sn-glycero-3-phosphocholine (rxn50103)
- 1-Acyl-sn-glycerols + a 1,2-diacyl-sn-glycero-3-phosphocholine <=> a 1,2-diacyl-sn-glycerol + a 1-acyl-sn-glycero-3-phosphocholine (rxn50105)
- 2 H2O + a 1,2-diacyl-sn-glycero-3-phosphocholine <=> Glycerophosphocholine + 2 a carboxylate (rxn50112)
- a 1,2-diacyl-sn-glycero-3-phosphocholine + 1'-[1,2-diacyl-sn-glycero-3-phospho],3'-[1-acyl-sn-glycero-3-phospho]-glycerol <=> a 1-acyl-sn-glycero-3-phosphocholine + a cardiolipin (rxn50231)
- Cholesterol + a 1,2-diacyl-sn-glycero-3-phosphocholine <=> Cholesterol ester + a 1-acyl-sn-glycero-3-phosphocholine (rxn50264)
- a 1,2-diacyl-sn-glycero-3-phosphocholine + N-acyl-15-methylhexadecasphing-4-enine <=> a 1,2-diacyl-sn-glycerol + N-acyl-15-methylhexadecasphing-4-enine-1-phosphocholine (rxn50289)
- a 1,2-diacyl-sn-glycero-3-phosphocholine + N-acyl-4-hydroxy-15-methylhexadecasphinganine <=> a 1,2-diacyl-sn-glycerol + N-acyl-4-hydroxy-15-methylhexadecasphinganine-1-phosphocholine (rxn50324)
- a 1,2-diacyl-sn-glycero-3-phosphocholine + 3-acyl-sn-glycerol <=> a 1-acyl-sn-glycero-3-phosphocholine + 1,3-diacyl-sn-glycerol (rxn51034)
- 1-Acyl-sn-glycerols + a 1,2-diacyl-sn-glycero-3-phosphocholine <=> a 1-acyl-sn-glycero-3-phosphocholine + 1,3-diacyl-sn-glycerol (rxn51079)
- a 2-acylglycerol + a 1,2-diacyl-sn-glycero-3-phosphocholine <=> a 1-acyl-sn-glycero-3-phosphocholine + a 2,3-diacyl-sn-glycerol (rxn51082)
- C16 dihydroceramide + a 1,2-diacyl-sn-glycero-3-phosphocholine <=> a 1,2-diacyl-sn-glycerol + N-hexadecanoyl-sphinganine-1-phosphocholine (rxn51442)
- a 1,2-diacyl-sn-glycero-3-phosphocholine + N-hexadecanoyl-(4R)-hydroxysphinganine <=> a 1,2-diacyl-sn-glycerol + N-hexadecanoyl-(4R)-hydroxysphinganine-phosphocholine (rxn51488)
- Ceramide II + a 1,2-diacyl-sn-glycero-3-phosphocholine <=> a 1,2-diacyl-sn-glycerol + an N-acyl-(4R)-4-hydroxysphinganine-phosphocholine (rxn51491)
- Glycerol + a 1,2-diacyl-sn-glycero-3-phosphocholine <=> Glyceride + a 1-acyl-sn-glycero-3-phosphocholine (rxn51914)
- an N-acylsphing-4-enine + a 1,2-diacyl-sn-glycero-3-phosphocholine <=> a 1-acyl-sn-glycero-3-phosphocholine + a 1-O-acyl-N-acylsphing-4-enine (rxn51921)
- 1-Alkyl-2-acetyl-sn-glycerol + a 1,2-diacyl-sn-glycero-3-phosphocholine <=> 1-O-Alkyl-2-acetyl-3-acyl-sn-glycerol + a monoacyl-sn-glycero-3-phosphocholine (rxn51922)
- 1-Acyl-sn-glycerols + a 1,2-diacyl-sn-glycero-3-phosphocholine <=> 1,3-diacyl-sn-glycerol + a monoacyl-sn-glycero-3-phosphocholine (rxn51923)
- a 1,2-diacyl-sn-glycero-3-phosphocholine + 3-acyl-sn-glycerol <=> 1,3-diacyl-sn-glycerol + a monoacyl-sn-glycero-3-phosphocholine (rxn51924)
- a 1,2-diacyl-sn-glycero-3-phosphocholine + 1-O-alkylglycerol <=> 1-O-alkyl-3-acylglycerol + a monoacyl-sn-glycero-3-phosphocholine (rxn51925)
- a 1,2-diacyl-sn-glycero-3-phosphocholine + 1-O-alkyl-2-acetylglycerol <=> 1-O-alkyl-2-acetyl-3-acylglycerol + a monoacyl-sn-glycero-3-phosphocholine (rxn51926)
- N-(Long-chain-acyl)ethanolamine + a 1,2-diacyl-sn-glycero-3-phosphocholine <=> a monoacyl-sn-glycero-3-phosphocholine + 2-(acylamino)ethyl fatty acid (rxn51927)
- N-(acetyl)-sphing-4-enine + a 1,2-diacyl-sn-glycero-3-phosphocholine <=> a 1-acyl-sn-glycero-3-phosphocholine + 1-O-acyl-N-(acetyl)-sphing-4-enine (rxn51930)
- N-(acetyl)-sphing-4-enine + a 1,2-diacyl-sn-glycero-3-phosphocholine <=> a 2-acyl-sn-glycero-3-phosphocholine + 1-O-acyl-N-(acetyl)-sphing-4-enine (rxn51931)
- an N-acylsphinganine + a 1,2-diacyl-sn-glycero-3-phosphocholine <=> a 1,2-diacyl-sn-glycerol + an N-acylsphinganine-1-phosphocholine (rxn51949)
- a 1,2-diacyl-sn-glycero-3-phosphocholine + a 1,2-diacyl-sn-glycero-3-phosphoethanolamine <=> H+ + N-acyl-1,2-diacyl-sn-glycero-3-phosphoethanolamine + a monoacyl-sn-glycero-3-phosphocholine (rxn51954)
- H2O + a 1,2-diacyl-sn-glycero-3-phosphocholine <=> Carboxylic acid + H+ + a monoacyl-sn-glycero-3-phosphocholine (rxn51956)
- a 2-acylglycerol + a 1,2-diacyl-sn-glycero-3-phosphocholine <=> a 1,2-diacylglycerol + a monoacyl-sn-glycero-3-phosphocholine (rxn51974)
- Ethanol + a 1,2-diacyl-sn-glycero-3-phosphocholine <=> Choline + 1,2-diacyl-sn-glycero-3-phosphoethanol (rxn51982)
- L-Serine + a 1,2-diacyl-sn-glycero-3-phosphocholine <=> Choline + L-1-PHOSPHATIDYL-SERINE (rxn52020)
- a 1,2-diacyl-sn-glycero-3-phosphocholine + a 1,2-diacyl-sn-glycero-3-phosphoethanolamine <=> H+ + a 2-acyl-sn-glycero-3-phosphocholine + N-acyl-1,2-diacyl-sn-glycero-3-phosphoethanolamine (rxn52035)
- a 1,2-diacyl-sn-glycero-3-phosphocholine + a 1,2-diacyl-sn-glycero-3-phosphoethanolamine <=> H+ + a 1-acyl-sn-glycero-3-phosphocholine + N-acyl-1,2-diacyl-sn-glycero-3-phosphoethanolamine (rxn52036)
- a 1,2-diacyl-sn-glycero-3-phosphocholine + 1-O-(1Z-alkenyl)-2-acyl-sn-glycero-3-phosphoethanolamine <=> H+ + N-acyl-1-O-(1Z-alkenyl)-2-acyl-sn-glycero-3-phosphoethanolamine + a 2-acyl-sn-glycero-3-phosphocholine (rxn55495)